RHEA:51664: D-5-phenylhydantoin + H2O = N-carbamoyl-D-phenylglycine + H(+)

Participants:
- D-5-phenylhydantoin: CHEBI:140750; formula C9H8N2O2, charge 0; SMILES O=C1NC(=O)[C@@H](c2ccccc2)N1
- H2O [water]: CHEBI:15377; formula H2O, charge 0; SMILES O
- N-carbamoyl-D-phenylglycine [N-carbamoyl-D-phenylglycine(1−)]: CHEBI:140758; formula C9H9N2O3, charge -1; SMILES NC(=O)N[C@@H](C(=O)[O-])c1ccccc1
- H(+) [hydron]: CHEBI:15378; formula H, charge 1; SMILES [H+]
Reaction SMILES (left to right): O=C1NC(=O)[C@@H](C2=CC=CC=C2)N1.[H]O[H]>>NC(=O)N[C@@H](C(=O)[O-])C1=CC=CC=C1.[H+]
Status: approved, chemically balanced.
Cross-references: EcoCyc RXN0-275; MetaCyc RXN0-275

Enzymes curated in Swiss-Prot (20 proteins, 20 organisms):
- Escherichia coli (strain K12): hyuA, D-phenylhydantoinase (Q46806; experimental; PMID:11092864)
- Escherichia coli (strain 55989 / EAEC): hyuA, D-phenylhydantoinase (B7LF59; by sequence model)
- Escherichia coli (strain ATCC 8739 / DSM 1576 / NBRC 3972 / NCIMB 8545 / WDCM 00012 / Crooks): hyuA, D-phenylhydantoinase (B1ITC8; by sequence model)
- Escherichia coli (strain K12 / DH10B): hyuA, D-phenylhydantoinase (B1XEG2; by sequence model)
- Escherichia coli (strain K12 / MC4100 / BW2952): hyuA, D-phenylhydantoinase (C5A0E6; by sequence model)
- Escherichia coli (strain SE11): hyuA, D-phenylhydantoinase (B6I707; by sequence model)
- Escherichia coli (strain UTI89 / UPEC): hyuA, D-phenylhydantoinase (Q1R7F8; by sequence model)
- Escherichia coli O127:H6 (strain E2348/69 / EPEC): hyuA, D-phenylhydantoinase (B7UHS3; by sequence model)
- Escherichia coli O139:H28 (strain E24377A / ETEC): hyuA, D-phenylhydantoinase (A7ZQY1; by sequence model)
- Escherichia coli O157:H7: hyuA, D-phenylhydantoinase (Q8XD79; by sequence model)
- Escherichia coli O17:K52:H18 (strain UMN026 / ExPEC): hyuA, D-phenylhydantoinase (B7N7B8; by sequence model)
- Escherichia coli O1:K1 / APEC: hyuA, D-phenylhydantoinase (A1AF64; by sequence model)
- Escherichia coli O45:K1 (strain S88 / ExPEC): hyuA, D-phenylhydantoinase (B7MM60; by sequence model)
- Escherichia coli O6:H1 (strain CFT073 / ATCC 700928 / UPEC): hyuA, D-phenylhydantoinase (Q8FE90; by sequence model)
- Escherichia coli O6:K15:H31 (strain 536 / UPEC): hyuA, D-phenylhydantoinase (Q0TDX8; by sequence model)
- Escherichia coli O7:K1 (strain IAI39 / ExPEC): hyuA, D-phenylhydantoinase (B7NW14; by sequence model)
- Escherichia coli O8 (strain IAI1): hyuA, D-phenylhydantoinase (B7LYD8; by sequence model)
- Escherichia coli O81 (strain ED1a): hyuA, D-phenylhydantoinase (B7MZ27; by sequence model)
- Escherichia coli O9:H4 (strain HS): hyuA, D-phenylhydantoinase (A8A415; by sequence model)
- Shigella boydii serotype 4 (strain Sb227): hyuA, D-phenylhydantoinase (Q31WE3; by sequence model)

Literature: PMID:11092864
